MNXR170488: reaction in the MetaNetX namespace

Reaction: 6 diphosphate + tetra-trans,hexa-cis-undecaprenyl diphosphate = (2E,6E,10E,14E)-geranylfarnesyl diphosphate + 6 isopentenyl diphosphate
Mass and charge balanced.
Compounds:
- diphosphate (MNXM11; chebi:33019), HO7P2, charge -3, SMILES [H]OP(=O)([O-])OP(=O)([O-])[O-]
- tetra-trans,hexa-cis-undecaprenyl diphosphate (MNXM746328; chebi:140981), C55H89O7P2, charge -3, SMILES CC(C)=CCC/C(C)=C/CC/C(C)=C/CC/C(C)=C/CC/C(C)=C/CC/C(C)=C\CC/C(C)=C\CC/C(C)=C\CC/C(C)=C\CC/C(C)=C\CC/C(C)=C\COP(=O)([O-])OP(=O)([O-])[O-]
- (2E,6E,10E,14E)-geranylfarnesyl diphosphate (MNXM732668; chebi:57907), C25H41O7P2, charge -3, SMILES CC(C)=CCC/C(C)=C/CC/C(C)=C/CC/C(C)=C/CC/C(C)=C/COP(=O)([O-])OP(=O)([O-])[O-]
- isopentenyl diphosphate (MNXM83; chebi:128769), C5H9O7P2, charge -3, SMILES C=C(C)CCOP(=O)([O-])OP(=O)([O-])[O-]

The same reaction in each source database:
- Rhea 55384: (2E,6E,10E,14E)-geranylfarnesyl diphosphate + 6 isopentenyl diphosphate = tetra-trans,hexa-cis-undecaprenyl diphosphate + 6 diphosphate
